Asian ginseng
Mus musculus, Comparative Toxicogenomics Database, MeSH C000713447

Interactions in context:
- Asian ginseng inhibits the reaction [[cadmium sulfate results in increased abundance of Cadmium] which results in increased expression of CXCL2 mRNA] (PMID 36090678)
- Asian ginseng inhibits the reaction [[cadmium sulfate results in increased abundance of Cadmium] which results in increased expression of FOS mRNA] (PMID 36090678)
- Asian ginseng inhibits the reaction [[cadmium sulfate results in increased abundance of Cadmium] which results in increased expression of IL6 mRNA] (PMID 36090678)
- Asian ginseng inhibits the reaction [[cadmium sulfate results in increased abundance of Cadmium] which results in increased expression of JUN mRNA] (PMID 36090678)
- Asian ginseng inhibits the reaction [[cadmium sulfate results in increased abundance of Cadmium] which results in increased phosphorylation of MAP2K4 protein] (PMID 36090678)
- Asian ginseng inhibits the reaction [[cadmium sulfate results in increased abundance of Cadmium] which results in increased phosphorylation of MAPK1 protein] (PMID 36090678)
- Asian ginseng inhibits the reaction [[cadmium sulfate results in increased abundance of Cadmium] which results in increased phosphorylation of MAPK3 protein] (PMID 36090678)
- Asian ginseng inhibits the reaction [[cadmium sulfate results in increased abundance of Cadmium] which results in increased expression of MMP2 mRNA] (PMID 36090678)

Effects on cell and tissue processes:
- Asian ginseng inhibits the reaction [[cadmium sulfate results in increased abundance of Cadmium] which results in increased inflammatory response], in Lung (PMID 36090678)
